EC 3.4.14.5: dipeptidyl-peptidase IV (BRENDA) (part 15 of 33)
Reaction: release of an N-terminal dipeptide, Xaa-Yaa-/-Zaa-, from a polypeptide, preferentially when Yaa is Pro, provided Zaa is neither Pro nor hydroxyproline
IC50 in Homo sapiens: 0.0002 mM for [(2S)-1-[(3R)-3-amino-4-(2,5-difluorophenyl)butanoyl]pyrrolidin-2-yl]methanol [Liang 2008]; 0.000245 mM for (2S,3S)-3-(4-bromophenyl)-1-[(3S)-3-fluoropyrrolidin-1-yl]-1-oxobutan-2-amine [Liang 2008]; 0.000253 mM for (1R)-2-(2,5-difluorophenyl)-1-(4-pyridin-4-ylphenyl)ethanamine [Liang 2008]; 0.00027 mM for (2R)-1-(2,5-difluorophenyl)-4-oxo-4-(1,3-thiazolidin-3-yl)butan-2-amine [Liang 2008]; 0.0006 mM for (2R,3R)-3-[3-(2,4-dichlorophenyl)-1,2,4-oxadiazol-5-yl]-1-(2,4,5-trifluorophenyl)butan-2-amine [Liang 2008]; 0.000615 mM for (2S,3S)-3-[3-(2,4-dichlorophenyl)-1,2,4-oxadiazol-5-yl]-1-[(3S)-3-fluoropyrrolidin-1-yl]-1-oxobutan-2-amine [Liang 2008]; 0.0013 mM for (1R)-1-(4-bromophenyl)-2-(2,5-difluorophenyl)ethanamine [Liang 2008]; 0.0018 mM for (2S,3S)-1-oxo-1-pyrrolidin-1-yl-3-[3-[4-(trifluoromethoxy)phenyl]-1,2,4-oxadiazol-5-yl]butan-2-amine [Liang 2008]; 0.0044 mM for (2R,3R)-1-(2,5-difluorophenyl)-3-[3-[4-(trifluoromethoxy)phenyl]-1,2,4-oxadiazol-5-yl]butan-2-amine [Liang 2008]; 0.0088 mM for (3S)-3-amino-4-[(3S)-3-fluoropyrrolidin-1-yl]-1-(3-methyl-1,2,4-oxadiazol-5-yl)-4-oxobutan-1-one [Liang 2008]; 0.0092 mM for [(2S)-1-[(3S)-3-amino-4-[(3S)-3-fluoropyrrolidin-1-yl]-4-oxobutanoyl]pyrrolidin-2-yl]methanol [Liang 2008]; 0.0098 mM for (2S)-1-[(3S)-3-fluoropyrrolidin-1-yl]-1,4-dioxo-4-(1,3-thiazolidin-3-yl)butan-2-amine [Liang 2008]; 0.00005 mM for 3-([4-[(3R)-3-amino-4-(2,4,5-trifluorophenyl)butanoyl]-1,4-diazepan-1-yl]carbonyl)benzoic acid [Ahn 2008]; 0.00005 mM for 4-[(3R)-3-amino-4-(2,4,5-trifluorophenyl)butanoyl]-N-(4-methylphenyl)-1,4-diazepane-1-carboxamide [Ahn 2008]; 0.000067 mM for 4-([4-[(3R)-3-amino-4-(2,4,5-trifluorophenyl)butanoyl]-1,4-diazepan-1-yl]carbonyl)benzamide [Ahn 2008]; 0.000067 mM for 5-([4-[(3R)-3-amino-4-(2,4,5-trifluorophenyl)butanoyl]-1,4-diazepan-1-yl]carbonyl)pyridine-3-carboxylic acid [Ahn 2008]; 0.000087 mM for sitagliptin [Ahn 2008]; 0.000087 mM for (2R)-4-oxo-4-(4-pyrazin-2-yl-1,4-diazepan-1-yl)-1-(2,4,5-trifluorophenyl)butan-2-amine [Ahn 2008]; 0.00015 mM for 4-([4-[(3R)-3-amino-4-(2,4,5-trifluorophenyl)butanoyl]-1,4-diazepan-1-yl]sulfonyl)benzoic acid [Ahn 2008]; 0.00015 mM for 5-([4-[(3R)-3-amino-4-(2,4,5-trifluorophenyl)butanoyl]-1,4-diazepan-1-yl]carbonyl)pyridine-2-carboxylic acid [Ahn 2008]; 0.000223 mM for 4-([4-[(3R)-3-amino-4-(2,4,5-trifluorophenyl)butanoyl]-1,4-diazepan-1-yl]carbonyl)benzoic acid [Ahn 2008]; 0.00026 mM for 4-([4-[(3R)-3-amino-4-(2,4,5-trifluorophenyl)butanoyl]-1,4-diazepan-1-yl]carbonyl)benzenesulfonamide [Ahn 2008]
IC50 in Homo sapiens: 0.00026 mM for 5-([4-[(3R)-3-amino-4-(2,4,5-trifluorophenyl)butanoyl]-1,4-diazepan-1-yl]carbonyl)tetrahydrofuran-2-carboxylic acid [Ahn 2008]; 0.00035 mM for (2R)-4-[4-[(4-methylphenyl)sulfonyl]-1,4-diazepan-1-yl]-4-oxo-1-(2,4,5-trifluorophenyl)butan-2-amine [Ahn 2008]; 0.000387 mM for (2R)-4-(4-benzyl-1,4-diazepan-1-yl)-4-oxo-1-(2,4,5-trifluorophenyl)butan-2-amine [Ahn 2008]; 0.000405 mM for (2R)-4-[4-[(4-nitrophenyl)sulfonyl]-1,4-diazepan-1-yl]-4-oxo-1-(2,4,5-trifluorophenyl)butan-2-amine [Ahn 2008]; 0.00041 mM for (2R)-4-oxo-4-[4-(pyridin-3-ylcarbonyl)-1,4-diazepan-1-yl]-1-(2,4,5-trifluorophenyl)butan-2-amine [Ahn 2008]; 0.000423 mM for (2R)-4-oxo-4-(4-pyrimidin-2-yl-1,4-diazepan-1-yl)-1-(2,4,5-trifluorophenyl)butan-2-amine [Ahn 2008]; 0.00049 mM for (2R)-4-[4-(1,3-benzodioxol-5-ylcarbonyl)-1,4-diazepan-1-yl]-4-oxo-1-(2,4,5-trifluorophenyl)butan-2-amine hydrochloride [Ahn 2008]; 0.00049 mM for benzyl 4-[(3R)-3-amino-4-(2,4,5-trifluorophenyl)butanoyl]-1,4-diazepane-1-carboxylate [Ahn 2008]; 0.00051 mM for (2R)-4-oxo-4-[4-(phenylcarbonyl)-1,4-diazepan-1-yl]-1-(2,4,5-trifluorophenyl)butan-2-amine [Ahn 2008]; 0.001392 mM for 4-[(3R)-3-amino-4-(2,4,5-trifluorophenyl)butanoyl]-N-phenyl-1,4-diazepane-1-carboxamide [Ahn 2008]; 0.00144 mM for (2R)-4-(1,4-diazepan-1-yl)-4-oxo-1-(2,4,5-trifluorophenyl)butan-2-amine [Ahn 2008]; 0.0015 mM for (2R)-4-[4-[(4-methylpiperazin-1-yl)carbonyl]-1,4-diazepan-1-yl]-4-oxo-1-(2,4,5-trifluorophenyl)butan-2-amine [Ahn 2008]; 0.0031 mM for (2R)-4-[4-(methylsulfonyl)-1,4-diazepan-1-yl]-4-oxo-1-(2,4,5-trifluorophenyl)butan-2-amine [Ahn 2008]; 0.0034 mM for (2R)-4-(4-acetyl-1,4-diazepan-1-yl)-4-oxo-1-(2,4,5-trifluorophenyl)butan-2-amine [Ahn 2008]; 0.0064 mM for (2R)-4-(4-ethyl-1,4-diazepan-1-yl)-4-oxo-1-(2,4,5-trifluorophenyl)butan-2-amine [Ahn 2008]; 0.0000048 mM for 2-(4-[(3R,5S)-5-[(3,3-difluoropyrrolidin-1-yl)carbonyl]pyrrolidin-3-yl]piperazin-1-yl)pyridine-3-carbonitrile [Ammirati 2009]; 0.0000052 mM for 1-[(3R,5S)-5-[(3,3-difluoropyrrolidin-1-yl)carbonyl]pyrrolidin-3-yl]-4-[5-(trifluoromethyl)pyridin-2-yl]piperazine [Ammirati 2009]; 0.0000052 mM for 2-(4-[(3R,5S)-5-[(3,3-difluoropyrrolidin-1-yl)carbonyl]pyrrolidin-3-yl]piperazin-1-yl)[1,3]oxazolo[5,4-b]pyridine [Ammirati 2009]; 0.0000056 mM for 2-(4-[(3R,5S)-5-[(3,3-difluoropyrrolidin-1-yl)carbonyl]pyrrolidin-3-yl]piperazin-1-yl)pyrazine [Ammirati 2009]; 0.0000058 mM for 2-(4-[(3R,5S)-5-[(3,3-difluoropyrrolidin-1-yl)carbonyl]pyrrolidin-3-yl]piperazin-1-yl)-1,3-benzoxazole [Ammirati 2009]
IC50 in Homo sapiens: 0.0000074 mM for 2-(4-[(3R,5S)-5-[(3,3-difluoropyrrolidin-1-yl)carbonyl]pyrrolidin-3-yl]piperazin-1-yl)-1,3-benzoxazole [Ammirati 2009]; 0.0000082 mM for 2-(4-[(3R,5S)-5-[(3,3-difluoropyrrolidin-1-yl)carbonyl]pyrrolidin-3-yl]piperazin-1-yl)-1,3-benzoxazole [Ammirati 2009]; 0.0000087 mM for 2-(4-[(3R,5S)-5-[(3,3-difluoropyrrolidin-1-yl)carbonyl]pyrrolidin-3-yl]piperazin-1-yl)pyrimidine [Ammirati 2009]; 0.0000129 mM for (3,3-difluoro-pyrrolidin-1-yl)-[(2S,4S)-(4-(4-pyrimidin-2-yl)-piperazin-1-yl)-pyrrolidin-2-yl]-methanone [Ammirati 2009]; 0.000013 mM for 2-[4-[(3R,5S)-5-[[(3R,4S)-3,4-difluoropyrrolidin-1-yl]carbonyl]pyrrolidin-3-yl]piperazin-1-yl]pyrimidine [Ammirati 2009]; 0.000025 mM for 2-(4-[(3R,5S)-5-[(3,3,4,4-tetrafluoropyrrolidin-1-yl)carbonyl]pyrrolidin-3-yl]piperazin-1-yl)pyrimidine [Ammirati 2009]; 0.000031 mM for 2-[4-[(3R,5S)-5-(pyrrolidin-1-ylcarbonyl)pyrrolidin-3-yl]piperazin-1-yl]pyrimidine [Ammirati 2009]; 0.000031 mM for 2-[4-[(3R,5S)-5-[[(3S)-3-fluoropyrrolidin-1-yl]carbonyl]pyrrolidin-3-yl]piperazin-1-yl]pyrimidine [Ammirati 2009]; 0.000041 mM for 2-(4-[(3R,5S)-5-[(3-fluoroazetidin-1-yl)carbonyl]pyrrolidin-3-yl]piperazin-1-yl)pyrimidine [Ammirati 2009]; 0.000051 mM for 2-[4-[(3R,5S)-5-[[(3R)-3-fluoropyrrolidin-1-yl]carbonyl]pyrrolidin-3-yl]piperazin-1-yl]pyrimidine [Ammirati 2009]; 0.000134 mM for 2-(4-[(3R,5S)-5-[(3,3-difluoroazetidin-1-yl)carbonyl]pyrrolidin-3-yl]piperazin-1-yl)pyrimidine [Ammirati 2009]; 0.000309 mM for 2-[4-[(3R,5S)-5-(azetidin-1-ylcarbonyl)pyrrolidin-3-yl]piperazin-1-yl]pyrimidine [Ammirati 2009]; 0.000309 mM for 2-[4-[(3R,5S)-5-[[(3R,4R)-3,4-difluoropyrrolidin-1-yl]carbonyl]pyrrolidin-3-yl]piperazin-1-yl]pyrimidine [Ammirati 2009]; 0.000338 mM for (3,3-difluoro-pyrrolidin-1-yl)-[(2S,4R)-(4-(4-pyrimidin-2-yl-piperazin-1-yl)-pyrrolidin)-2-yl]-methanone [Ammirati 2009]; 0.00046 mM for 1-cyclohexyl-2-oxo-2-(1,3-thiazolidin-3-yl)ethanaminium 2,2,2-trifluoro-1-oxoethanide [Hu 2009]; 0.0065 mM for 2-ethoxy-4-[2-(methylsulfanyl)ethyl]-1,3,2-oxazaphospholidine 2-sulfide [Hu 2009]; 0.0435 mM for 4-[2-(methylsulfanyl)ethyl]-2-phenoxy-1,3,2-oxazaphospholidine 2-sulfide [Hu 2009]; 0.0000006 mM for (2S,4S)-1-((2S)-2-amino-3-methylpentanoyl)-4-fluoropyrrolidine-2-carbonitrile [Fukushima 2008b]; 0.0000006 mM for (2S,4S)-4-fluoro-1-(3-methyl-L-valyl)pyrrolidine-2-carbonitrile [Fukushima 2008b]; 0.0000007 mM for (2S,4S)-4-fluoro-1-L-valyl-pyrrolidine-2-carbonitrile [Fukushima 2008b]; 0.0000007 mM for benzyl 6-([5-[(2S,4S)-2-cyano-4-fluoropyrrolidin-1-yl]-(4S)-4-amino-5-oxopentanoyl]amino)hexanoate [Fukushima 2008b]
IC50 in Homo sapiens: 0.0000008 mM for (2S,4S)-4-fluoro-1-[(2S)-pyrrolidin-2-ylcarbonyl]pyrrolidine-2-carbonitrile [Fukushima 2008b]; 0.0000011 mM for (2S,4S)-1-[(2S)-2-amino-2-cyclohexylacetyl]-4-fluoropyrrolidine-2-carbonitrile [Fukushima 2008b]; 0.0000012 mM for (2S,4S)-1-L-alloisoleucyl-4-fluoropyrrolidine-2-carbonitrile [Fukushima 2008b]; 0.0000012 mM for (2S,4S)-4-fluoro-1-[[(3S)-7-hydroxy-1,2,3,4-tetrahydroisoquinolin-3-yl]carbonyl]pyrrolidine-2-carbonitrile [Fukushima 2008b]; 0.0000014 mM for benzyl [(5S)-5-amino-6-[(2S,4S)-2-cyano-4-fluoropyrrolidin-1-yl]-6-oxohexyl]carbamate [Fukushima 2008b]; 0.0000017 mM for (2S,4S)-4-fluoro-1-[[(3S)-7-methoxy-1,2,3,4-tetrahydroisoquinolin-3-yl]carbonyl]pyrrolidine-2-carbonitrile [Fukushima 2008b]; 0.0000021 mM for (2S,4S)-1-(O-benzyl-L-threonyl)-4-fluoropyrrolidine-2-carbonitrile [Fukushima 2008b]; 0.0000022 mM for (2S,4S)-4-fluoro-1-[(3S)-1,2,3,4-tetrahydroisoquinolin-3-ylcarbonyl]pyrrolidine-2-carbonitrile [Fukushima 2008b]; 0.0000025 mM for (2S,4S)-1-[[(3S)-6,7-dimethoxy-1,2,3,4-tetrahydroisoquinolin-3-yl]carbonyl]-4-fluoropyrrolidine-2-carbonitrile [Fukushima 2008b]; 0.0000033 mM for 2-[[(3S)-3-[[(2S,4S)-2-cyano-4-fluoropyrrolidin-1-yl]carbonyl]-1,2,3,4-tetrahydroisoquinolin-7-yl]oxy]acetamide [Fukushima 2008b]; 0.0000047 mM for (2S,4S)-4-fluoro-1-(O-methyl-L-threonyl)pyrrolidine-2-carbonitrile [Fukushima 2008b]; 0.0000049 mM for (2S,4S)-1-[O-(tert-butyl)-L-threonyl]-4-fluoropyrrolidine-2-carbonitrile [Fukushima 2008b]; 0.000006 mM for (2S,4R)-4-fluoro-1-(3-methyl-L-valyl)pyrrolidine-2-carbonitrile [Fukushima 2008b]; 0.000042 mM for (2S,4R)-4-fluoro-1-(3-methyl-D-valyl)pyrrolidine-2-carbonitrile [Fukushima 2008b]; 0.0001 mM for (2S,4S)-4-fluoro-1-(N-methyl-L-isoleucyl)pyrrolidine-2-carbonitrile (IC50 above 0.0001 mM) [Fukushima 2008b]; 0.000246 mM for (2R,4S)-4-fluoro-1-(3-methyl-L-valyl)pyrrolidine-2-carbonitrile [Fukushima 2008b]; 0.0003 mM for (2R,4R)-4-fluoro-1-(3-methyl-L-valyl)pyrrolidine-2-carbonitrile (IC50 above 0.0003 mM) [Fukushima 2008b]; 0.0003 mM for (2S,4S)-4-fluoro-1-(3-methyl-D-valyl)pyrrolidine-2-carbonitrile (IC50 above 0.0003 mM) [Fukushima 2008b]; 0.0003 mM for (2R,4S)-4-fluoro-1-(3-methyl-D-valyl)pyrrolidine-2-carbonitrile (IC50 above 0.0003 mM) [Fukushima 2008b]; 0.0003 mM for (2R,4R)-4-fluoro-1-(3-methyl-D-valyl)pyrrolidine-2-carbonitrile (IC50 above 0.0003 mM) [Fukushima 2008b]; for alogliptin (50% inhibition of DPP-4 activity is observed at an alogliptin plasma concentration of 3.7 ng/ml) [Christopher 2008]
IC50 in Homo sapiens: 0.000001 mM for Bl-1356 [Gupta 2009a, Pei 2008]; 0.00000135 mM for MP-513 [Gupta 2009a]; 0.00000161 mM for GRC 8200 [Gupta 2009a]; 0.0000035 mM for LAF-237 [Gupta 2009a]; 0.0000037 mM for BMS-477118 [Gupta 2009a]; 0.0000053 mM for ASP8497 [Gupta 2009a]; 0.000007 mM for SYR-322 [Gupta 2009a]; 0.000018 mM for SSR-162369 [Gupta 2009a]; 0.000018 mM for MK-0431 [Gupta 2009a]; 0.000022 mM for NVP DPP728 [Gupta 2009a]; 0.000034 mM for LY-2463665 [Gupta 2009a]; 0.000089 mM for ER-319711-15 [Gupta 2009a]; 0.00042 mM for P32/P98 [Gupta 2009a]; 0.0000001 mM for 5-(aminomethyl)-6-(2,4-dichlorophenyl)-2-(3,5-dimethoxyphenyl)pyrimidin-4-amine [Pei 2008]; 0.00000013 mM for (2S)-1-([(2S,4S)-4-[(3-chloro-4-cyanophenyl)amino]pyrrolidin-2-yl]carbonyl)pyrrolidine-2-carbonitrile [Pei 2008]; 0.00000018 mM for (2R)-4-[8-(4-fluorobenzyl)-3-(trifluoromethyl)-5,6-dihydro[1,2,4]triazolo[4,3-a]pyrazin-7(8H)-yl]-4-oxo-1-(2,4,5-trifluorophenyl)butan-2-amine [Pei 2008]; 0.00000048 mM for (2S)-2-[4-[([1-[(3R)-3-amino-4-(2,5-difluorophenyl)butanoyl]-L-prolyl]amino)methyl]phenoxy]-3-methylbutanoic acid [Pei 2008]; 0.0000006 mM for saxagliptin [Pei 2008]; 0.000001 mM for ABT-279 [Pei 2008]; 0.000001 mM for 7-[(2E)-but-2-en-1-yl]-8-(3,3-dimethylpiperazin-1-yl)-3-methyl-1-(2-oxo-2-phenylethyl)-3,7-dihydro-1H-purine-2,6-dione [Pei 2008]; 0.0000012 mM for 7-[(3R,4R)-3-amino-4-(2,4,5-trifluorophenyl)piperidin-1-yl]-2H-pyrimido[1,2-b]pyridazin-2-one [Pei 2008]; 0.0000013 mM for (2S)-1-[[(3R,4R)-4-amino-1-(4-cyano-3-methylbenzyl)pyrrolidin-3-yl]carbonyl]pyrrolidine-2-carbonitrile [Pei 2008]; 0.0000015 mM for 1-[(3S,5S)-5-(1,3-thiazolidin-3-ylcarbonyl)pyrrolidin-3-yl]-4-[4-(trifluoromethyl)pyridin-2-yl]piperazine [Pei 2008]; 0.0000022 mM for 2-[(7-but-2-yn-1-yl-2-methoxy-6-oxo-8-piperazin-1-yl-6,7-dihydro-1H-purin-1-yl)methyl]benzonitrile [Pei 2008]; 0.0000026 mM for (3R)-4-[(3R)-3-amino-4-(2,4,5-trifluorophenyl)butanoyl]-3-(2,2,2-trifluoroethyl)-1,4-diazepan-2-one [Pei 2008]; 0.0000027 mM for vildagliptin (enzyme isolated from blood plasma) [Pei 2008]; 0.000003 mM for 5-(aminomethyl)-6-(2,4-dichlorophenyl)-2-phenylpyrimidin-4-amine [Pei 2008]; 0.000003 mM for (2S)-1-[[(1R,3S,5R,7R)-tricyclo[3.3.1.13,7]dec-2-ylamino]acetyl]pyrrolidine-2-carbonitrile [Pei 2008]; 0.0000035 mM for vildagliptin (enzyme isolated from Caco-2 cells) [Pei 2008]; 0.000004 mM for 2-([2-[(3R)-3-aminopiperidin-1-yl]-6-fluoro-4-oxoquinazolin-3(4H)-yl]methyl)benzonitrile [Pei 2008]; 0.000004 mM for (2R)-4-[8-(4-fluorobenzyl)-2-(trifluoromethyl)-5,6-dihydro[1,2,4]triazolo[1,5-a]pyrazin-7(8H)-yl]-4-oxo-1-(2,4,5-trifluorophenyl)butan-2-amine [Pei 2008]
IC50 in Homo sapiens: 0.0000043 mM for (2R)-4-[8-methyl-3-(trifluoromethyl)-5,6-dihydro[1,2,4]triazolo[4,3-a]pyrazin-7(8H)-yl]-4-oxo-1-(2,4,5-trifluorophenyl)butan-2-amine [Pei 2008]; 0.0000046 mM for (2S,3S)-9,10-dimethoxy-3-(3-methylphenyl)-1,3,4,6,7,11b-hexahydro-2H-pyrido[2,1-a]isoquinolin-2-amine [Pei 2008]; 0.0000048 mM for (2S,3S)-3-amino-4-(3,3-difluoropyrrolidin-1-yl)-N,N-dimethyl-4-oxo-2-(trans-4-[1,2,4]triazolo[1,5-a]pyridin-6-ylcyclohexyl)butanamide [Pei 2008]; 0.000005 mM for 4-([1-[(2-oxo-2-thiophen-3-ylethyl)amino]cyclopentyl]methoxy)benzamide [Pei 2008]; 0.0000058 mM for (2R)-4-[4-(4-fluorobenzyl)-1-methyl-2-(trifluoromethyl)-1,4,6,7-tetrahydro-5H-imidazo[4,5-c]pyridin-5-yl]-4-oxo-1-(2,4,5-trifluorophenyl)butan-2-amine [Pei 2008]; 0.000006 mM for (3R,4R)-1-(3-methyl[1,2,4]triazolo[4,3-b]pyridazin-6-yl)-4-(2,4,5-trifluorophenyl)piperidin-3-amine [Pei 2008]; 0.000006 mM for 8-[(3R)-3-aminopiperidin-1-yl]-3-methyl-7-(3-methylbut-2-en-1-yl)-1-(2-oxo-2-phenylethyl)-3,7-dihydro-1H-purine-2,6-dione [Pei 2008]; 0.000007 mM for 3-(aminomethyl)-4-(2,4-dichlorophenyl)-7,8-dimethoxy-5H-indeno[1,2-b]pyridin-2-amine [Pei 2008]; 0.000007 mM for 6-{[2-({2-[(2S)-2-cyanopyrrolidin-1-yl]-2-oxoethyl}amino)ethyl]amino}pyridine-3-carbonitrile (enzyme isolated from blood plasma) [Pei 2008]; 0.0000073 mM for 2-(3-but-2-yn-1-yl-4-oxo-2-piperazin-1-yl-3,4-dihydro-5H-imidazo[4,5-d]pyridazin-5-yl)benzonitrile [Pei 2008]; 0.0000088 mM for (2S,3S)-3-amino-4-(3,3-difluoropyrrolidin-1-yl)-N,N-dimethyl-4-oxo-2-(4-[1,2,4]triazolo[1,5-a]pyridin-6-ylphenyl)butanamide [Pei 2008]; 0.000009 mM for 5-(aminomethyl)-6-(2,4-dichlorophenyl)-N2-(2-methoxyethyl)-N2-methylpyrimidine-2,4-diamine [Pei 2008]; 0.0000097 mM for (3R,6S)-4-[(3R)-3-amino-4-(2,4,5-trifluorophenyl)butanoyl]-3,6-dimethyl-1,4-diazepan-2-one [Pei 2008]; 0.000013 mM for (2S)-1-[[(1R,5R)-tricyclo[3.3.1.13,7]dec-2-ylamino]acetyl]pyrrolidine-2-carbonitrile [Pei 2008]; 0.000014 mM for 1-(3-methyl-1,2,4-thiadiazol-5-yl)-4-[[(2S,3S,5S)-2-methyl-5-(1,3-thiazolidin-3-ylcarbonyl)pyrrolidin-3-yl]carbonyl]piperazine [Pei 2008]; 0.000018 mM for sitagliptin [Pei 2008]; 0.000018 mM for (2R)-4-oxo-4-[3-(trifluoromethyl)-5,6-dihydro[1,2,4]triazolo[4,3-a]pyrazin-7(8H)-yl]-1-(2,4,5-trifluorophenyl)butan-2-amine [Pei 2008]; 0.000019 mM for (2R)-4-[(2R)-2-benzylpiperazin-1-yl]-4-oxo-1-(2,4,5-trifluorophenyl)butan-2-amine [Pei 2008]; 0.000021 mM for (1S,2R,5S)-5-[3-(trifluoromethyl)-5,6-dihydro[1,2,4]triazolo[4,3-a]pyrazin-7(8H)-yl]-2-(2,4,5-trifluorophenyl)cyclohexanamine [Pei 2008]
IC50 in Homo sapiens: 0.000022 mM for denagliptin [Pei 2008]; 0.000022 mM for 6-{[2-({2-[(2S)-2-cyanopyrrolidin-1-yl]-2-oxoethyl}amino)ethyl]amino}pyridine-3-carbonitrile (enzyme isolated from Caco-2 cells) [Pei 2008]; 0.000024 mM for 1-[(3S,4S)-4-amino-1-[4-(3,3-difluoropyrrolidin-1-yl)-1,3,5-triazin-2-yl]pyrrolidin-3-yl]-4,4-difluoropiperidin-2-one [Pei 2008]; 0.000025 mM for (2R)-4-[8-methyl-2-(trifluoromethyl)-5,6-dihydro[1,2,4]triazolo[1,5-a]pyrazin-7(8H)-yl]-4-oxo-1-(2,4,5-trifluorophenyl)butan-2-amine [Pei 2008]; 0.000045 mM for (2R)-4-[1,4-dimethyl-2-(trifluoromethyl)-1,4,6,7-tetrahydro-5H-imidazo[4,5-c]pyridin-5-yl]-4-oxo-1-(2,4,5-trifluorophenyl)butan-2-amine [Pei 2008]; 0.000064 mM for (2S,3S)-3-(4'-fluorobiphenyl-4-yl)-1-[(3S)-3-fluoropyrrolidin-1-yl]-1-oxobutan-2-amine [Pei 2008]; 0.0001 mM for 3-but-2-yn-1-yl-5-methyl-2-piperazin-1-yl-3,5-dihydro-4H-imidazo[4,5-d]pyridazin-4-one [Pei 2008]; 0.00042 mM for P32/98 [Pei 2008]; 0.00064 mM for 3-butyl-9,10-dimethoxy-1,3,4,6,7,11b-hexahydro-2H-pyrido[2,1-a]isoquinolin-2-amine [Pei 2008]; 0.0019 mM for 1-[(3R)-3-amino-4-phenylbutanoyl]-N-[5-chloro-2-[2-(cyclopropylamino)-2-oxoethoxy]benzyl]-L-prolinamide [Pei 2008, Gwaltney 2008]; 0.0039 mM for 7-benzyl-3-methyl-8-piperazin-1-yl-3,7-dihydro-1H-purine-2,6-dione [Pei 2008, Gwaltney 2008]; 0.01 mM for 5-(aminomethyl)-6-(1,3-benzodioxol-5-yl)-2-phenylpyrimidin-4-amine [Pei 2008]; 0.011 mM for N-[3-[(2-[4-[(2S)-2-amino-3-phenylpropyl]-3-benzylpiperazin-1-yl]ethyl)amino]phenyl]methanesulfonamide [Pei 2008]; 0.000007 mM for alogliptin [Deacon 2008b]; 0.000001 mM for 8-[(3R)-3-aminopiperidin-1-yl]-7-but-2-yn-1-yl-3-methyl-1-[(4-methylquinazolin-2-yl)methyl]-3,7-dihydro-1H-purine-2,6-dione [Gwaltney 2008]; 0.000005 mM for 2-([2-[(3R)-3-aminopiperidin-1-yl]-6-fluoro-4-oxoquinazolin-3(4H)-yl]methyl)benzonitrile [Gwaltney 2008]; 0.000005 mM for 2-([2-[(3R)-3-aminopiperidin-1-yl]-6-bromo-4-oxoquinazolin-3(4H)-yl]methyl)benzonitrile [Gwaltney 2008]; 0.000007 mM for 2-([6-[(3R)-3-aminopiperidin-1-yl]-3-methyl-2,4-dioxo-3,4-dihydropyrimidin-1(2H)-yl]methyl)benzonitrile [Gwaltney 2008]; 0.000008 mM for (2S)-1-[([2-[(5-nitropyridin-2-yl)amino]ethyl]amino)acetyl]pyrrolidine-2-carbonitrile [Gwaltney 2008]; 0.000014 mM for 2-[(3R)-4-[(3R)-3-amino-4-(2-fluorophenyl)butanoyl]-3-benzylpiperazin-1-yl]-N-[3-[(methylsulfonyl)amino]phenyl]acetamide [Gwaltney 2008]; 0.011 mM for 2-[4-[(2S)-2-amino-3-phenylpropyl]-3-benzylpiperazin-1-yl]-N-[3-[(methylsulfonyl)amino]phenyl]acetamide [Gwaltney 2008]
IC50 in Homo sapiens: 0.0187 mM for (2S)-1-[3-([2-[(5-nitropyridin-2-yl)amino]ethyl]amino)propanoyl]pyrrolidine-2-carbonitrile [Gwaltney 2008]; 0.0000069 mM for alogliptin [Lee 2008]; 0.0000121 mM for sitagliptin [Lee 2008]; 0.0000238 mM for vildagliptin [Lee 2008]; 0.00003 mM for saxagliptin [Gallwitz 2008]; 0.000001 mM for BI 1356 (in 100 mM Tris-HCl, 100 mM NaCl, pH 7.8) [Thomas 2008]; 0.000019 mM for sitagliptin (in 100 mM Tris-HCl, 100 mM NaCl, pH 7.8) [Thomas 2008]; 0.000024 mM for alogliptin (in 100 mM Tris-HCl, 100 mM NaCl, pH 7.8) [Thomas 2008]; 0.00005 mM for saxagliptin (in 100 mM Tris-HCl, 100 mM NaCl, pH 7.8) [Thomas 2008]; 0.000062 mM for vildagliptin (in 100 mM Tris-HCl, 100 mM NaCl, pH 7.8) [Thomas 2008]; 0.0000062 mM for ASP8497 (median inhibition concentration, in 25 mM HEPES, 140 mM NaCl, 80 mM MgCl2, 0.5% bovine serum albumin, at pH 7.3 and 25°C) [Someya 2008]; 0.0000011 mM for N-([(2S)-1-[(3R)-3-amino-4-(2,4,5-trifluorophenyl)butanoyl]pyrrolidin-2-yl]methyl)-N-methylcyclopropanecarboxamide [Nordhoff 2009b]; 0.0000013 mM for N-([(2S)-1-[(3R)-3-amino-4-(2,4,5-trifluorophenyl)butanoyl]pyrrolidin-2-yl]methyl)-2,2-difluorocyclopropanecarboxamide [Nordhoff 2009b]; 0.0000015 mM for N-([(2S)-1-[(3R)-3-amino-4-(2,4,5-trifluorophenyl)butanoyl]pyrrolidin-2-yl]methyl)-1,1,1-trifluoro-N-methylmethanesulfonamide [Nordhoff 2009b]; 0.000002 mM for 6-([(2S)-1-[(3R)-3-amino-4-(2,4,5-trifluorophenyl)butanoyl]pyrrolidin-2-yl]methoxy)pyridine-3-carbonitrile [Nordhoff 2009b]; 0.0000022 mM for N-([(2S)-1-[(3R)-3-amino-4-(2,4,5-trifluorophenyl)butanoyl]pyrrolidin-2-yl]methyl)cyclobutanecarboxamide [Nordhoff 2009b]; 0.0000023 mM for 2-([(2S)-1-[(3R)-3-amino-4-(2,4,5-trifluorophenyl)butanoyl]pyrrolidin-2-yl]methoxy)pyridine-4-carbonitrile [Nordhoff 2009b]; 0.0000027 mM for N-([(2S)-1-[(3R)-3-amino-4-(2,4,5-trifluorophenyl)butanoyl]pyrrolidin-2-yl]methyl)-1-(trifluoromethyl)cyclopropanecarboxamide [Nordhoff 2009b]; 0.0000027 mM for N-([(2S)-1-[(3R)-3-amino-4-(2,4,5-trifluorophenyl)butanoyl]pyrrolidin-2-yl]methyl)-N-cyclopropyl-1,1,1-trifluoromethanesulfonamide [Nordhoff 2009b]; 0.0000032 mM for 2-[([(2S)-1-[(3R)-3-amino-4-(2,4,5-trifluorophenyl)butanoyl]pyrrolidin-2-yl]methyl)amino]pyridine-3-carbonitrile [Nordhoff 2009b]; 0.0000035 mM for N-([(2S)-1-[(3R)-3-amino-4-(2,4,5-trifluorophenyl)butanoyl]pyrrolidin-2-yl]methyl)-3,3,3-trifluoropropanamide [Nordhoff 2009b]; 0.0000035 mM for 6-[([(2S)-1-[(3R)-3-amino-4-(2,4,5-trifluorophenyl)butanoyl]pyrrolidin-2-yl]methyl)amino]pyridine-3-carbonitrile [Nordhoff 2009b]
IC50 in Homo sapiens: 0.0000037 mM for N-([(2S)-1-[(3R)-3-amino-4-(2,4,5-trifluorophenyl)butanoyl]pyrrolidin-2-yl]methyl)-2,2-dimethylpropanamide [Nordhoff 2009b]; 0.0000039 mM for (3R)-3-amino-1-[(2S)-2-([[4-(trifluoromethyl)pyrimidin-2-yl]amino]methyl)pyrrolidin-1-yl]-4-(2,4,5-trifluorophenyl)butan-1-one [Nordhoff 2009b]; 0.000004 mM for 6-[([(2S)-1-[(3R)-3-amino-4-(2,4,5-trifluorophenyl)butanoyl]pyrrolidin-2-yl]methyl)(methyl)amino]pyridine-3-carbonitrile [Nordhoff 2009b]; 0.0000048 mM for N-([(2S)-1-[(3R)-3-amino-4-(2,4,5-trifluorophenyl)butanoyl]pyrrolidin-2-yl]methyl)cyclopentanecarboxamide [Nordhoff 2009b]; 0.0000054 mM for (3R)-3-amino-1-[(2S)-2-[(pyrimidin-2-ylamino)methyl]pyrrolidin-1-yl]-4-(2,4,5-trifluorophenyl)butan-1-one [Nordhoff 2009b]; 0.0000056 mM for N-([(2S)-1-[(3R)-3-amino-4-(2,4,5-trifluorophenyl)butanoyl]pyrrolidin-2-yl]methyl)-2,2,2-trifluoroethanesulfonamide [Nordhoff 2009b]; 0.0000059 mM for N-([(2S)-1-[(3R)-3-amino-4-(2,4,5-trifluorophenyl)butanoyl]pyrrolidin-2-yl]methyl)-2,2-difluoropropanamide [Nordhoff 2009b]; 0.0000061 mM for (3R)-3-amino-1-[(2S)-2-([[2-(trifluoromethyl)pyrimidin-4-yl]oxy]methyl)pyrrolidin-1-yl]-4-(2,4,5-trifluorophenyl)butan-1-one [Nordhoff 2009b]; 0.0000063 mM for N-([(2S)-1-[(3R)-3-amino-4-(2,4,5-trifluorophenyl)butanoyl]pyrrolidin-2-yl]methyl)-2-fluoro-2-methylpropanamide [Nordhoff 2009b]; 0.0000063 mM for (3R)-3-amino-1-[(2S)-2-[[(5-fluoropyridin-2-yl)amino]methyl]pyrrolidin-1-yl]-4-(2,4,5-trifluorophenyl)butan-1-one [Nordhoff 2009b]; 0.0000068 mM for N-([(2S)-1-[(3R)-3-amino-4-(2,4,5-trifluorophenyl)butanoyl]pyrrolidin-2-yl]methyl)-N,2,2-trimethylpropanamide [Nordhoff 2009b]; 0.0000071 mM for (3R)-3-amino-1-[(2S)-2-[[(5-fluoropyrimidin-2-yl)amino]methyl]pyrrolidin-1-yl]-4-(2,4,5-trifluorophenyl)butan-1-one [Nordhoff 2009b]; 0.0000078 mM for N-([(2S)-1-[(3R)-3-amino-4-(2,4,5-trifluorophenyl)butanoyl]pyrrolidin-2-yl]methyl)-2,2-difluoro-N-methylpropanamide [Nordhoff 2009b]; 0.000008 mM for N-([(2S)-1-[(3R)-3-amino-4-(2,4,5-trifluorophenyl)butanoyl]pyrrolidin-2-yl]methyl)cyclohexanesulfonamide [Nordhoff 2009b]; 0.000009 mM for N-([(2S)-1-[(3R)-3-amino-4-(2,4,5-trifluorophenyl)butanoyl]pyrrolidin-2-yl]methyl)cyclohexanecarboxamide [Nordhoff 2009b]; 0.00001 mM for (3R)-3-amino-1-[(2S)-2-[(cyclopropylmethoxy)methyl]pyrrolidin-1-yl]-4-(2,4,5-trifluorophenyl)butan-1-one [Nordhoff 2009b]; 0.000012 mM for N-([(2S)-1-[(3R)-3-amino-4-(2,4,5-trifluorophenyl)butanoyl]pyrrolidin-2-yl]methyl)-1,1,1-trifluoromethanesulfonamide [Nordhoff 2009b]
IC50 in Homo sapiens: 0.000015 mM for (3R)-3-amino-1-[(2S)-2-([[6-(trifluoromethyl)pyridin-3-yl]amino]methyl)pyrrolidin-1-yl]-4-(2,4,5-trifluorophenyl)butan-1-one [Nordhoff 2009b]; 0.000027 mM for N-([(2S)-1-[(3R)-3-amino-4-(2,4,5-trifluorophenyl)butanoyl]pyrrolidin-2-yl]methyl)methanesulfonamide [Nordhoff 2009b]; 0.0000005 mM for (2S,3S,11bS)-3-[3-(fluoromethyl)phenyl]-9,10-dimethoxy-1,3,4,6,7,11b-hexahydro-2H-pyrido[2,1-a]isoquinolin-2-amine [Boehringer 2010]; 0.0000012 mM for (2S,3S,11bS)-3-[4-(fluoromethyl)pyridin-2-yl]-9,10-dimethoxy-1,3,4,6,7,11b-hexahydro-2H-pyrido[2,1-a]isoquinolin-2-amine [Boehringer 2010]; 0.0000017 mM for (2S,3S,11bS)-3-(2,5-dimethylphenyl)-9,10-dimethoxy-1,3,4,6,7,11b-hexahydro-2H-pyrido[2,1-a]isoquinolin-2-amine [Boehringer 2010]; 0.0000042 mM for (2S,3S,11bS)-3-(3-chlorophenyl)-9,10-dimethoxy-1,3,4,6,7,11b-hexahydro-2H-pyrido[2,1-a]isoquinolin-2-amine [Boehringer 2010]; 0.0000046 mM for (2S,3S,11bS)-9,10-dimethoxy-3-(3-methylphenyl)-1,3,4,6,7,11b-hexahydro-2H-pyrido[2,1-a]isoquinolin-2-amine [Boehringer 2010]; 0.000019 mM for (2S,3S,11bS)-9,10-dimethoxy-3-(4-methylpyridin-2-yl)-1,3,4,6,7,11b-hexahydro-2H-pyrido[2,1-a]isoquinolin-2-amine [Boehringer 2010]; 0.000038 mM for (2S,3S,11bS)-3-(3-cyclopropylphenyl)-9,10-dimethoxy-1,3,4,6,7,11b-hexahydro-2H-pyrido[2,1-a]isoquinolin-2-amine [Boehringer 2010]; 0.000061 mM for (2S,3S,11bS)-3-(3-ethylphenyl)-9,10-dimethoxy-1,3,4,6,7,11b-hexahydro-2H-pyrido[2,1-a]isoquinolin-2-amine [Boehringer 2010]; 0.0055 mM for (2S,3S,11bS)-9,10-dimethoxy-3-[3-(propan-2-yl)phenyl]-1,3,4,6,7,11b-hexahydro-2H-pyrido[2,1-a]isoquinolin-2-amine [Boehringer 2010]; 0.0000034 mM for (1S,3S,5S)-2-[(2S)-2-amino-2-(3-hydroxytricyclo[3.3.1.13,7]dec-1-yl)acetyl]-2-azabicyclo[3.1.0]hexane-3-carbonitrile [Yeh 2010]; 0.000015 mM for (2S,4S)-1-[2-(1,1-dimethyl-3-oxo-3-pyrrolidin-1-yl-propylamino)acetyl]-4-fluoro-pyrrolidine-2-carbonitrile [Yeh 2010]; 0.000015 mM for (2S)-1-[N-[4-(1,3-dihydro-2H-isoindol-2-yl)-2-methyl-4-oxobutan-2-yl]glycyl]pyrrolidine-2-carbonitrile [Yeh 2010]; 0.000015 mM for N-[(1S,2R)-2-(3-chlorophenyl)cyclopropyl]-3-([2-[(2S,4S)-2-cyano-4-fluoropyrrolidin-1-yl]-2-oxoethyl]amino)-3-methylbutanamide [Yeh 2010]; 0.000018 mM for (2S)-1-[([4-[(3R)-3-hydroxypyrrolidin-1-yl]-2-methyl-4-oxobutan-2-yl]amino)acetyl]pyrrolidine-2-carbonitrile [Yeh 2010]; 0.000018 mM for (2S,4S)-1-[N-[4-(3,6-dihydropyridin-1(2H)-yl)-2-methyl-4-oxobutan-2-yl]glycyl]-4-fluoropyrrolidine-2-carbonitrile [Yeh 2010]; 0.000019 mM for 3-([2-[(2S,4S)-2-cyano-4-fluoropyrrolidin-1-yl]-2-oxoethyl]amino)-N-(3,4-dimethoxyphenyl)-3-methylbutanamide [Yeh 2010]
IC50 in Homo sapiens: 0.000019 mM for 3-([2-[(2S,4S)-2-cyano-4-fluoropyrrolidin-1-yl]-2-oxoethyl]amino)-3-methyl-N-(pyridin-2-yl)butanamide [Yeh 2010]; 0.00002 mM for (2S,4S)-4-fluoro-1-[N-[2-methyl-4-(morpholin-4-yl)-4-oxobutan-2-yl]glycyl]pyrrolidine-2-carbonitrile [Yeh 2010]; 0.000024 mM for (2S,4S)-4-fluoro-1-(N-[4-[(2S)-2-(hydroxymethyl)pyrrolidin-1-yl]-2-methyl-4-oxobutan-2-yl]glycyl)pyrrolidine-2-carbonitrile [Yeh 2010]; 0.000024 mM for (2S,4S)-4-fluoro-1-(N-[2-methyl-4-[4-(methylsulfonyl)piperazin-1-yl]-4-oxobutan-2-yl]glycyl)pyrrolidine-2-carbonitrile [Yeh 2010]; 0.000026 mM for (2S,4S)-4-fluoro-1-[N-[2-methyl-4-oxo-4-(4-oxopiperidin-1-yl)butan-2-yl]glycyl]pyrrolidine-2-carbonitrile [Yeh 2010]; 0.000027 mM for 3-([2-[(2S,4S)-2-cyano-4-fluoropyrrolidin-1-yl]-2-oxoethyl]amino)-N-(3,4-dimethoxyphenyl)-3-methylbutanamide [Yeh 2010]; 0.000027 mM for (2S,4S)-4-fluoro-1-([[2-methyl-4-oxo-4-(1,3-thiazolidin-3-yl)butan-2-yl]amino]acetyl)pyrrolidine-2-carbonitrile [Yeh 2010]; 0.000027 mM for (2S,4S)-4-fluoro-1-[N-[2-methyl-4-oxo-4-(piperidin-1-yl)butan-2-yl]glycyl]pyrrolidine-2-carbonitrile [Yeh 2010]; 0.000029 mM for 3-([2-[(2S,4S)-2-cyano-4-fluoropyrrolidin-1-yl]-2-oxoethyl]amino)-N-cyclopentyl-3-methylbutanamide [Yeh 2010]; 0.00003 mM for (3R)-3-amino-1-[3-(trifluoromethyl)-5,6-dihydro[1,2,4]triazolo[4,3-a]pyrazin-7(8H)-yl]-4-(2,4,5-trifluorophenyl)butan-1-one [Yeh 2010]; 0.00003 mM for (2S,4S)-4-fluoro-1-[([4-[(3R)-3-hydroxypyrrolidin-1-yl]-2-methyl-4-oxobutan-2-yl]amino)acetyl]pyrrolidine-2-carbonitrile [Yeh 2010]; 0.000032 mM for (2S,4S)-4-fluoro-1-(N-[2-methyl-4-[(2R)-2-methylpyrrolidin-1-yl]-4-oxobutan-2-yl]glycyl)pyrrolidine-2-carbonitrile [Yeh 2010]; 0.000039 mM for (2S,4S)-4-fluoro-1-[([4-[(3R)-3-fluoropyrrolidin-1-yl]-2-methyl-4-oxobutan-2-yl]amino)acetyl]pyrrolidine-2-carbonitrile [Yeh 2010]; 0.00005 mM for (2S,4S)-4-fluoro-1-[([4-[(3S)-3-hydroxypyrrolidin-1-yl]-2-methyl-4-oxobutan-2-yl]amino)acetyl]pyrrolidine-2-carbonitrile [Yeh 2010]; 0.000051 mM for (2S)-1-[[(3-hydroxytricyclo[3.3.1.13,7]dec-1-yl)amino]acetyl]pyrrolidine-2-carbonitrile [Yeh 2010]; 0.000063 mM for ethyl 4-[3-([2-[(2S,4S)-2-cyano-4-fluoropyrrolidin-1-yl]-2-oxoethyl]amino)-3-methylbutanoyl]piperazine-1-carboxylate [Yeh 2010]; 0.000066 mM for (2S,4S)-1-[N-[4-(7-azabicyclo[2.2.1]hept-7-yl)-2-methyl-4-oxobutan-2-yl]glycyl]-4-fluoropyrrolidine-2-carbonitrile [Yeh 2010]; 0.000071 mM for (2S)-1-([[2-methyl-4-oxo-4-(pyrrolidin-1-yl)butan-2-yl]amino]acetyl)pyrrolidine-2-carbonitrile [Yeh 2010]
IC50 in Homo sapiens: 0.000093 mM for (2S,4S)-4-fluoro-1-[N-[2-methyl-4-(4-methylpiperazin-1-yl)-4-oxobutan-2-yl]glycyl]pyrrolidine-2-carbonitrile [Yeh 2010]; 0.000116 mM for 3-([2-[(2S)-2-cyanopyrrolidin-1-yl]-2-oxoethyl]amino)-N-(3,4-dimethoxyphenyl)-3-methylbutanamide [Yeh 2010]; 0.00016 mM for (2S,4S)-1-[N-[4-(azepan-1-yl)-2-methyl-4-oxobutan-2-yl]glycyl]-4-fluoropyrrolidine-2-carbonitrile [Yeh 2010]; 0.000002 mM for (S)-1-(2-(2-(3-(3,4-dimethoxyphenyl)-2-oxoimidazolidin-1-yl)ethylamino)acetyl)pyrrolidine-2-carbonitrile (in 25 mM HEPES,140 mM NaCl, 1% bovine serum albumin, 80 mM MgCl2, at 25°C) [Wang 2009]; 0.0000166 mM for vildagliptin (in 25 mM HEPES,140 mM NaCl, 1% bovine serum albumin, 80 mM MgCl2, at 25°C) [Wang 2009]; 0.0000204 mM for (S)-1-(2-(2-(3-(3,5-dimethoxyphenyl)-2-oxoimidazolidin-1-yl)ethylamino)acetyl)pyrrolidine-2-carbonitrile (in 25 mM HEPES,140 mM NaCl, 1% bovine serum albumin, 80 mM MgCl2, at 25°C) [Wang 2009]; 0.0000258 mM for (S)-1-(2-(2-(3-(4-chlorophenyl)-2-oxoimidazolidin-1-yl)ethylamino)acetyl)pyrrolidine-2-carbonitrile (in 25 mM HEPES,140 mM NaCl, 1% bovine serum albumin, 80 mM MgCl2, at 25°C) [Wang 2009]; 0.0000293 mM for (S)-1-(2-(2-(2-oxo-3-p-tolylimidazolidin-1-yl)ethylamino)acetyl)pyrrolidine-2-carbonitrile (in 25 mM HEPES,140 mM NaCl, 1% bovine serum albumin, 80 mM MgCl2, at 25°C) [Wang 2009]; 0.0000348 mM for (S)-1-(2-(2-(2-oxo-3-phenylimidazolidin-1-yl)ethylamino)acetyl)pyrrolidine-2-carbonitrile (in 25 mM HEPES,140 mM NaCl, 1% bovine serum albumin, 80 mM MgCl2, at 25°C) [Wang 2009]; 0.0000445 mM for (S)-1-(2-(2-(3-(4-fluorophenyl)-2-oxoimidazolidin-1-yl)ethylamino)acetyl)pyrrolidine-2-carbonitrile (in 25 mM HEPES,140 mM NaCl, 1% bovine serum albumin, 80 mM MgCl2, at 25°C) [Wang 2009]; 0.0000478 mM for (S)-1-(2-(2-(3-isopropyl-2-oxoimidazolidin-1-yl)ethylamino)acetyl)pyrrolidine-2-carbonitrile (in 25 mM HEPES,140 mM NaCl, 1% bovine serum albumin, 80 mM MgCl2, at 25°C) [Wang 2009]; 0.0000535 mM for (S)-1-(2-(2-(3-butyl-2-oxoimidazolidin-1-yl)ethylamino)acetyl)pyrrolidine-2-carbonitrile (in 25 mM HEPES,140 mM NaCl, 1% bovine serum albumin, 80 mM MgCl2, at 25°C) [Wang 2009]; 0.0000601 mM for (S)-1-(2-(2-(3-(3-fluorophenyl)-2-oxoimidazolidin-1-yl)ethylamino)acetyl)pyrrolidine-2-carbonitrile (in 25 mM HEPES,140 mM NaCl, 1% bovine serum albumin, 80 mM MgCl2, at 25°C) [Wang 2009]; 0.0000651 mM for (S)-1-(2-(2-(3-(3-methoxyphenyl)-2-oxoimidazolidin-1-yl)ethylamino)acetyl)pyrrolidine-2-carbonitrile (in 25 mM HEPES,140 mM NaCl, 1% bovine serum albumin, 80 mM MgCl2, at 25°C) [Wang 2009]

References:
[Liang 2008] Liang, G.B.; Qian, X.; Biftu, T.; Singh, S.; Gao, Y.D.; Scapin, G.; Patel, S.; Leiting, B.; Patel, R.; Wu, J.; Zhang, X.; Thornberry, N.A.; Weber, A.E. Discovery of new binding elements in DPP-4 inhibition and their applications in novel DPP-4 inhibitor design (2008), Bioorg. Med. Chem. Lett., 18, 3706-3710.
[Ahn 2008] Ahn, J.H.; Park, W.S.; Jun, M.A.; Shin, M.S.; Kang, S.K.; Kim, K.Y.; Rhee, S.D.; Bae, M.A.; Kim, K.R.; Kim, S.G.; Kim, S.Y.; Sohn, S.K.; Kang, N.S.; Lee, J.O.; Lee, D.H.; Cheon, H.G.; Kim, S.S. Synthesis and biological evaluation of homopiperazine derivatives with beta-aminoacyl group as dipeptidyl peptidase IV inhibitors (2008), Bioorg. Med. Chem. Lett., 18, 6525-6529.
[Ammirati 2009] Ammirati, M.J.; Andrews, K.M.; Boyer, D.D.; Brodeur, A.M.; Danley, D.E.; Doran, S.D.; Hulin, B.; Liu, S.; McPherson, R.K.; Orena, S.J.; Parker, J.C.; Polivkova, J.; Qiu, X.; Soglia, C.B.; Treadway, J.L.; VanVolkenburg, M.A.; Wilder, D.C.; Piotrowski, D.W. (3,3-Difluoro-pyrrolidin-1-yl)-[(2S,4S)-(4-(4-pyrimidin-2-yl)-piperazin-1-yl)-pyrrolidin-2-yl]-methanone: a potent, selective, orally active dipeptidyl peptidase IV inhibitor (2009), Bioorg. Med. Chem. Lett., 19, 1991-1995.
[Hu 2009] Hu, C.X.; Huang, H.; Zhang, L.; Huang, Y.; Shen, Z.F.; Cheng, K.D.; Du, G.H.; Zhu, P. A new screening method based on yeast-expressed human dipeptidyl peptidase IV and discovery of novel inhibitors (2009), Biotechnol. Lett., 31, 979-984.
[Fukushima 2008b] Fukushima, H.; Hiratate, A.; Takahashi, M.; Saito-Hori, M.; Munetomo, E.; Kitano, K.; Saito, H.; Takaoka, Y.; Yamamoto, K. Synthesis and structure-activity relationships of potent 1-(2-substituted-aminoacetyl)-4-fluoro-2-cyanopyrrolidine dipeptidyl peptidase IV inhibitors (2008), Chem. Pharm. Bull., 56, 1110-1117.
[Christopher 2008] Christopher, R.; Covington, P.; Davenport, M.; Fleck, P.; Mekki, Q.A.; Wann, E.R.; Karim, A. Pharmacokinetics, pharmacodynamics, and tolerability of single increasing doses of the dipeptidyl peptidase-4 inhibitor alogliptin in healthy male subjects (2008), Clin. Ther., 30, 513-527.
[Gupta 2009a] Gupta, R.; Walunj, S.S.; Tokala, R.K.; Parsa, K.V.; Singh, S.K.; Pal, M. Emerging drug candidates of dipeptidyl peptidase IV (DPP IV) inhibitor class for the treatment of type 2 diabetes (2009), Curr. Drug Targets, 10, 71-87.
[Pei 2008] Pei, Z. From the bench to the bedside: dipeptidyl peptidase IV inhibitors, a new class of oral antihyperglycemic agents (2008), Curr. Opin. Drug Discov. Devel., 11, 512-532.
[Deacon 2008b] Deacon, C.F. Alogliptin, a potent and selective dipeptidyl peptidase-IV inhibitor for the treatment of type 2 diabetes (2008), Curr. Opin. Investig. Drugs, 9, 402-413.
[Gwaltney 2008] Gwaltney, S.L. Medicinal chemistry approaches to the inhibition of dipeptidyl peptidase IV (2008), Curr. Top. Med. Chem., 8, 1545-1552.
[Lee 2008] Lee, B.; Shi, L.; Kassel, D.B.; Asakawa, T.; Takeuchi, K.; Christopher, R.J. Pharmacokinetic, pharmacodynamic, and efficacy profiles of alogliptin, a novel inhibitor of dipeptidyl peptidase-4, in rats, dogs, and monkeys (2008), Eur. J. Pharmacol., 589, 306-314.
[Gallwitz 2008] Gallwitz, B. Saxagliptin, a dipeptidyl peptidase IV inhibitor for the treatment of type 2 diabetes (2008), IDrugs, 11, 906-917.
[Thomas 2008] Thomas, L.; Eckhardt, M.; Langkopf, E.; Tadayyon, M.; Himmelsbach, F.; Mark, M. (R)-8-(3-amino-piperidin-1-yl)-7-but-2-ynyl-3-methyl-1-(4-methyl-quinazolin-2-ylmethyl)-3,7-dihydro-purine-2,6-dione (BI 1356), a novel xanthine-based dipeptidyl peptidase 4 inhibitor, has a superior potency and longer duration of action compared with oth (2008), J. Pharmacol. Exp. Ther., 325, 175-182.
[Someya 2008] Someya, Y.; Tahara, A.; Nakano, R.; Matsuyama-Yokono, A.; Nagase, I.; Fukunaga, Y.; Takasu, T.; Hayakawa, M.; Shibasaki, M. Pharmacological profile of ASP8497, a novel, selective, and competitive dipeptidyl peptidase-IV inhibitor, in vitro and in vivo (2008), Naunyn Schmiedebergs Arch. Pharmacol., 377, 209-217.
[Nordhoff 2009b] Nordhoff, S.; Lopez-Canet, M.; Hoffmann-Enger, B.; Bulat, S.; Cerezo-Galvez, S.; Hill, O.; Rosenbaum, C.; Rummey, C.; Thiemann, M.; Matassa, V.G.; Edwards, P.J.; Feurer, A. From lead to preclinical candidate: optimization of beta-homophenylalanine based inhibitors of dipeptidyl peptidase IV (2009), Bioorg. Med. Chem. Lett., 19, 4818-4823.
[Boehringer 2010] Boehringer, M.; Fischer, H.; Hennig, M.; Hunziker, D.; Huwyler, J.; Kuhn, B.; Loeffler, B.M.; Luebbers, T.; Mattei, P.; Narquizian, R.; Sebokova, E.; Sprecher, U.; Wessel, H.P. Aryl- and heteroaryl-substituted aminobenzo[a]quinolizines as dipeptidyl peptidase IV inhibitors (2010), Bioorg. Med. Chem. Lett., 20, 1106-1108.
[Yeh 2010] Yeh, T.K.; Tsai, T.Y.; Hsu, T.; Cheng, J.H.; Chen, X.; Song, J.S.; Shy, H.S.; Chiou, M.C.; Chien, C.H.; Tseng, Y.J.; Huang, C.Y.; Yeh, K.C.; Huang, Y.L.; Huang, C.H.; Huang, Y.W.; Wang, M.H.; Tang, H.K.; Chao, Y.S.; Chen, C.T.; Jiaang, W.T. (2S,4S)-1-[2-(1,1-dimethyl-3-oxo-3-pyrrolidin-1-yl-propylamino)acetyl]-4-fluoro-pyrrolidine-2-carbonitrile: a potent, selective, and orally bioavailable dipeptide-derived inhibitor of dipeptidyl peptidase IV (2010), Bioorg. Med. Chem. Lett., 20, 3596-3600.
[Wang 2009] Wang, L.; Zhang, B.; Ji, J.; Li, B.; Yan, J.; Zhang, W.; Wu, Y.; Wang, X. Synthesis and evaluation of structurally constrained imidazolidin derivatives as potent dipeptidyl peptidase IV inhibitors (2009), Eur. J. Med. Chem., 44, 3318-3322.